teriflunomide
Mus musculus, Comparative Toxicogenomics Database, MeSH C527525

Teriflunomide affects the expression of mRNA:
- Tuba1a (PMID 27015953)

Interactions in context:
- teriflunomide inhibits the reaction [Ubiquinone affects the reaction [DHODH protein results in increased oxidation of 4,5-dihydroorotic acid]] (PMID 11248707)
